Aryl-Aldehyde (cpd22399) in ModelSEED biochemistry

formula CHOR, charge 0; SMILES *C=O

Synonyms: Aromatic aldehyde; an aryl aldehyde

MetaCyc Aryl-Aldehyde

Formed in:
- H2O + Aralkylamines + 2 Oxidized-Azurins <=> NH3 + 2 H+ + Aryl-Aldehyde + 2 Reduced-Azurins (rxn19177, EC 1.4.9.2)
- NADP + Aryl-Alcohol <=> NADPH + H+ + Aryl-Aldehyde (rxn19185, EC 1.1.1.91)
- NAD + Aryl-Alcohol <=> NADH + H+ + Aryl-Aldehyde (rxn19186, EC 1.1.1.90)
- O2 + Aromatic-Primary-Alcohols <=> H2O2 + Aryl-Aldehyde (rxn19187, EC 1.1.3.7)
- Aromatic-S-hydroxynitriles <=> HCN + Aryl-Aldehyde (rxn22086, EC 4.1.2.47)
- NADP + Aromatic-Primary-Alcohols <=> NADPH + H+ + Aryl-Aldehyde (rxn41192, EC 1.1.1.91)
- NAD + Aromatic-Primary-Alcohols <=> NADH + H+ + Aryl-Aldehyde (rxn46762)
Consumed in:
- NADP + PPi + AMP + Aryl-Aldehyde <=> ATP + NADPH + Aromatic-Acid (rxn19188, EC 1.2.1.30)
- H2O + NAD + Aryl-Aldehyde <=> NADH + H+ + Aromatic-Acid (rxn19189, EC 1.2.1.29)
- H2O + O2 + Aryl-Aldehyde <=> H2O2 + Aromatic-Acid (rxn19190, EC 1.2.3.9)